(4S,5R)-5-hydroxy-4-methyl-3-oxohexanoyl-[PedI polyketide synthase] (cpd48872) in ModelSEED biochemistry

formula C21H36N3O11PR2S, charge 0; SMILES *[NH2+][C@@H](COP(=O)([O-])OCC(C)(C)[C@@H](O)C(=O)NCCC(=O)NCCSC(=O)CC(=O)[C@@H](C)[C@@H](C)O)C(*)=O

MetaCyc PedI-intermediate-1

Formed in:
- NADPH + S-Adenosyl-L-methionine + Acetyl-CoA + 2 H+ + 2 a malonyl-[PedD acyl-carrier protein] + a holo [PedI polyketide synthase] <=> NADP + CoA + 2 CO2 + S-Adenosyl-homocysteine + 2 a holo [PedD acyl-carrier protein] + (4S,5R)-5-hydroxy-4-methyl-3-oxohexanoyl-[PedI polyketide synthase] (rxn57822)
Consumed in:
- H2O + an acetyl-[PedN acyl-carrier protein] + (4S,5R)-5-hydroxy-4-methyl-3-oxohexanoyl-[PedI polyketide synthase] <=> H+ + a holo [PedD acyl-carrier protein] + 3-hydroxy-3-[(2S,3R)-3-hydroxybutan-2-yl]pentanedioyl-[PedI polyketide synthase] (rxn58103)